GMP biosynthesis in Alkaliphilus metalliredigens (strain QYMF)

Class: Purine metabolism

Sub-pathway: GMP from XMP (L-Gln route)
Step 1 of 1: GMP synthase [glutamine-hydrolyzing], gene guaA (Amet_0910), UniProt A6TLR3, EC 6.3.5.2
  XMP + L-glutamine + ATP + H2O = GMP + L-glutamate + AMP + diphosphate + 2 H(+) [RHEA:11680]
  Evidence for the pathway: by sequence model
